Carbohydrate Metabolism:Pentose and glucuronate interconversions in an organism that the file does not name
Subsystem of OptFlux repository model iCY1106, a genome-scale metabolic model of an organism that the file does not name. It holds 9 reactions and 7 genes.

1. UTP-glucose-1-phosphate uridylyltransferase, EC 2.7.7.9
   H+ + alpha-d-glucose 1-phosphate + uridine 5'-triphosphate → diphosphate + udpglucose  (cytoplasm)
   Genes: MA-090-485

2. UDP-glucose 6-dehydrogenase, EC 1.1.1.22
   H2O + 2 nad+ + udpglucose → 3 H+ + 2 NADH + udp-d-glucuronate  (cytoplasm)
   Genes: (MA-213-262) or (MA-334-350)

3. D-Xylose reductase (xyrA) (xylitol dehydrogenase), EC 1.1.1.21
   H+ + NADPH + D-xylose → NADP+ + xylitol  (cytoplasm)
   Genes: MA-067-191

4. D-xylulose reductase, EC 1.1.1.9
   nad+ + xylitol → H+ + NADH + d-xylulose  (cytoplasm)

5. xylulokinase, EC 2.7.1.17
   adenosine 5'-triphosphate + d-xylulose → H+ + adenosine 5'-diphosphate + d-xylulose 5-phosphate  (cytoplasm)
   Genes: MA-073-643

6. D-Xylose reductase (xyrA) (xylitol dehydrogenase), EC 1.1.1.21
   H+ + NADH + D-xylose → nad+ + xylitol  (cytoplasm)
   Genes: MA-067-191

7. L-arabinose reductase, EC 1.1.1.21
   H+ + NADPH + L-arabinose ⇌ NADP+ + L-arabinitol  (cytoplasm)
   Genes: MA-067-191

8. L-arabinokinase, EC 2.7.1.46
   adenosine 5'-triphosphate + L-arabinose → H+ + adenosine 5'-diphosphate + beta-L-Arabinose 1-phosphate  (cytoplasm)
   Genes: (MA-173-16) or (MA-326-53)

9. L-arabinokinase, EC 2.7.1.46
   adenosine 5'-triphosphate + L-arabinose → H+ + adenosine 5'-diphosphate + beta-L-Arabinose 1-phosphate  (mitochondrion)
   Genes: MA-173-16